szy-8 (WB:WBGene00077736)
Organism: Caenorhabditis elegans
Type: Gene Ontology causal activity model

Annotated activities:
- WBGene00077736 acts causally upstream of or within embryo development ending in birth or egg hatching [mutant phenotype: PMID 17446307]
- WBGene00077736 acts causally upstream of or within centrosome duplication [genetic interaction: PMID 17446307]